1-Acyl-sn-glycero-3-phosphoethanolamine
KEGG compound C04438
Also called: L-2-Lysophosphatidylethanolamine

Properties:
Formula: C6H13NO7PR

Reactions:
Phosphatidylethanolamine + H2O <=> 1-Acyl-sn-glycero-3-phosphoethanolamine + Fatty acid (R02053, EC 3.1.1.4)
1-Acyl-sn-glycero-3-phosphoethanolamine + H2O <=> Fatty acid + sn-Glycero-3-phosphoethanolamine (R03416, EC 3.1.1.5)
Phosphatidylethanolamine + CoA <=> 1-Acyl-sn-glycero-3-phosphoethanolamine + Acyl-CoA (R04480, EC 2.3.1.23)

Pathways:
Glycerophospholipid metabolism (map00564)

Classification:
Lipids > GP  Glycerophospholipids > GP02 Glycerophosphoethanolamines > GP0205 Monoacylglycerophosphoethanolamines

Comment:
Generic compound in reaction hierarchy

Cross-references:
PubChem: 7069
